Tretinoin tocoferil (JAN)
KEGG drug D01516
Also called: Tocoretinate

## Properties
- Formula: C49H76O3
- Exact mass: 712.5794
- Mol weight: 713.12

## Efficacy
- Anti-ulcerative (skin), Retinoic acid receptor (RAR) agonist

## Targets
- NR1B (RAR)

## Pathways of the targets
- Th17 cell differentiation (hsa04659)

## Class
- Vitamin and mineral
- DG01604  Retinol derivative

## Classification
- Anatomical Therapeutic Chemical (ATC) classification > D DERMATOLOGICALS > D10 ANTI-ACNE PREPARATIONS > D10A ANTI-ACNE PREPARATIONS FOR TOPICAL USE > D10AD Retinoids for topical use in acne > D10AD01 Tretinoin
- Anatomical Therapeutic Chemical (ATC) classification > L ANTINEOPLASTIC AND IMMUNOMODULATING AGENTS > L01 ANTINEOPLASTIC AGENTS > L01X OTHER ANTINEOPLASTIC AGENTS > L01XF Retinoids for cancer treatment > L01XF01 Tretinoin
- Therapeutic category of drugs in Japan > 2  Agents affecting individual organs > 26  Epidermides > 269  Miscellaneous > 2699  Others
- Risk category of Japanese OTC drugs > Third-class OTC drugs > Inorganic and organic chemicals > Tretinoin tocoferil
- Drug groups > Vitamin and mineral > DG01604  Retinol derivative > DG00433  Tretinoin
- Target-based classification of drugs > Nuclear receptors > Thyroid hormone like receptors > Retinoic acid receptor (RAR) > NR1B (RAR)

## Comment
- Retinol derivative
- Same as: C12967
- Therapeutic category: 2699
- ATC code: D10AD01 L01XF01
- Chemical structure group: DG00433
- Product (DG00433): D00094<JP/US> D01516<JP>

## Cross-references
- CAS: 40516-48-1
- PubChem: 7848579
- ChEBI: 32240
- LigandBox: D01516
- NIKKAJI: J561.974B
